Hydrazones
Homo sapiens, Comparative Toxicogenomics Database, MeSH D006835

Hydrazones results in increased expression of mRNA:
- BAX, BCL2, CASP3, TP53 (PMID 30843494)
- FAS, FASLG (PMID 22056764)

Hydrazones results in increased expression of protein:
- BAX, CDKN1A, CDKN1B, PPARG, PTEN (PMID 22056764)
- CHEK1 (PMID 28716444)

Hydrazones results in decreased expression of protein:
- RRM1, RRM2 (PMID 28716444)

Hydrazones affects the localization of protein:
- CYCS (PMID 22056764)

Hydrazones results in increased cleavage of protein:
- PARP1 (PMID 22056764)

Hydrazones results in decreased phosphorylation of protein:
- RB1 (PMID 22056764)

Interactions in context:
- [benzoylcarbonyl-aspartyl-glutamyl-valyl-aspartyl-fluoromethyl ketone results in decreased activity of CASP3 protein] which results in decreased susceptibility to Hydrazones (PMID 22056764)
- Hydrazones results in increased cleavage of and results in increased activity of CASP3 protein (PMID 22056764)
- [benzyloxycarbonyl-isoleucyl-glutamyl-threonyl-aspartic acid fluoromethyl ketone results in decreased activity of CASP8 protein] which results in decreased susceptibility to Hydrazones (PMID 22056764)
- Hydrazones results in increased cleavage of and results in increased activity of CASP8 protein (PMID 22056764)
- Hydrazones results in increased cleavage of and results in increased activity of CASP9 protein (PMID 22056764)
- Hydrazones results in increased expression of and results in increased phosphorylation of TP53 protein (PMID 22056764)

Effects on cell and tissue processes:
- Cytarabine promotes the reaction [Hydrazones results in decreased cell population proliferation], in HL-60 Cells (PMID 28716444)
- Hydrazones analog results in decreased cell population proliferation, in HeLa Cells (PMID 25993309)
- Hydrazones results in decreased cell population proliferation, in HL-60 Cells (PMID 28716444)
- Hydrazones results in decreased dATP biosynthetic process, in HL-60 Cells (PMID 28716444)
- Hydrazones results in decreased dCTP biosynthetic process, in HL-60 Cells (PMID 28716444)
- Hydrazones results in decreased dTTP biosynthetic process, in HL-60 Cells (PMID 28716444)
- Hydrazones results in increased negative regulation of cell population proliferation, in Prostate, Cell Line, Tumor (PMID 30843494)
- Hydrazones results in increased negative regulation of G2/M transition of mitotic cell cycle, in MCF-7 Cells (PMID 30843494)
- Hydrazones results in increased negative regulation of G2/M transition of mitotic cell cycle, in HCT116 Cells (PMID 30843494)
- Cytarabine promotes the reaction [Hydrazones results in increased negative regulation of mitotic cell cycle], in HL-60 Cells (PMID 28716444)
- Hydrazones results in increased negative regulation of mitotic cell cycle, in HL-60 Cells (PMID 28716444)
- Hydrazones results in increased positive regulation of apoptotic process, in MCF-7 Cells (PMID 30843494)
- Hydrazones results in increased positive regulation of apoptotic process, in HCT116 Cells (PMID 30843494)
- Hydrazones results in decreased ribonucleoside-diphosphate reductase activity, in HL-60 Cells (PMID 28716444)
